IL-6 exerts its pleiotropic activity by activation of gp130 through its binding to transmembrane or soluble IL-6 receptor
Interleukin 6 and Rheumatoid Arthritis. Yuji Yoshida, et al. Biomed Res Int. 2014;2014:698313. PMC3913495, F1

IL-6 exerts its pleiotropic activity by activation of gp130 through its binding to transmembrane or soluble IL-6 receptor. IL-6 initiates the IL-6 signaling pathway through binding to transmembrane or soluble IL-6 receptor. The resultant complex then induces homodimerization of gp130, which leads to activation of a signaling system. Transcriptional factors including STAT3 activate various gene expressions, resulting in cell differentiation or proliferation. JAKs: Janus kinases; STAT3: signal transducer and activator of transcription 3; SHP-2: SH2 domain-containing tyrosine phosphatase 2; PI3K: phosphoinositol-3 kinase; Grb2, growth factor receptor-bound protein 2; ERK: extracellular signal-regulated kinase; MAPK: mitogen activated protein kinase; Akt: protein kinase B; TGF-β: transforming growth factor beta; CRP: C-reactive protein; SAA: serum amyloid A; MMPs: matrix metalloproteinases.

Text mining of the figure suggests these Homo sapiens genes: CD4, CRP, STAT3, GRB2
